Tesamorelin (USAN)
KEGG drug D06655

[Properties]
  Formula: C221H366N72O67S
  Exact mass: 5132.7166
  Mol weight: 5135.78
  Type: Peptide
  Sequence: C6H9O-Tyr Ala Asp Ala Ile Phe Thr Asn Ser Tyr Arg Lys Leu Gly Gln Leu Ser Ala Arg Lys Leu Leu Gln Asp Ile Met Ser Arg Gln Gln Gly Glu Ser Asn Gln Glu Arg Gly Ala Arg Ala Arg Leu-NH2

[Efficacy]
  Growth hormone releasing hormone receptor agonist

[Targets]
  GHRHR

[Pathways of the targets]
  Neuroactive ligand-receptor interaction (hsa04080)

[Classification]
  Anatomical Therapeutic Chemical (ATC) classification > H SYSTEMIC HORMONAL PREPARATIONS, EXCL. SEX HORMONES AND INSULINS > H01 PITUITARY AND HYPOTHALAMIC HORMONES AND ANALOGUES > H01A ANTERIOR PITUITARY LOBE HORMONES AND ANALOGUES > H01AC Somatropin and somatropin agonists > H01AC06 Tesamorelin
  Target-based classification of drugs > G Protein-coupled receptors > Secretin receptor family > Growth hormone-releasing hormone > GHRHR

[Comment]
  growth hormone-releasing hormone (GH-RH) analog
  For reduction of visceral adipose tissue in patients receiving antiretroviral therapy
  ATC code: H01AC06
  Chemical structure group: DG00495
  Product (DG00495): D09015<US>

[Cross-references]
  CAS: 218949-48-5
  PubChem: 47208306
  ChEBI: 63626
